iCstr1115FB23 (BioModels MODEL2304270002): Reactions with no subsystem (part 8 of 8)
Organism: Corynebacterium striatum
1047 reactions and 419 genes.

- H+ (h_p) + L-Tyrosine (tyr__L_p) -> H+ (h_c) + L-Tyrosine (tyr__L_c) in the default. L-tyrosine reversible transport via proton symport (periplasm), encoded by I6I72_RS03575 [I6I72_03575]. Rhea 28875, 28876; MetaNetX MNXR105003.
- Meso-2,6-Diaminoheptanedioate + ATP + UDP-N-acetylmuramoyl-L-alanyl-D-glutamate -> ADP + H+ + Phosphate + UDP-N-acetylmuramoyl-L-alanyl-D-gamma-glutamyl-meso-2,6-diaminopimelate in the default. UDP-N-acetylmuramoyl-L-alanyl-D-glutamyl-meso-2,6-diaminopimelate synthetase (EC 6.3.2.13), encoded by I6I72_RS11640 [I6I72_11640]. MetaNetX MNXR105013.
- H+ (h_e) + Uracil (ura_e) -> H+ (h_c) + Uracil (ura_c) in the default. Uracil transport in via proton symport, encoded by I6I72_RS12555 [I6I72_12555]. Rhea 29239, 29240; MetaNetX MNXR105148.
- Uracil (ura_e) <-> Uracil (ura_p) in the default. Uracil transport via diffusion (extracellular to periplasm), no gene assigned. Rhea 27318, 27319; MetaNetX MNXR105147.
- H+ (h_p) + Uracil (ura_p) -> H+ (h_c) + Uracil (ura_c) in the default. Uracil transport in via proton symport (periplasm), encoded by I6I72_RS12555 [I6I72_12555]. Rhea 29239, 29240; MetaNetX MNXR105148.
- ATP + H2O + L-Valine -> ADP + H+ + Phosphate + L-Valine in the default. L-valine transport via ABC system, encoded by I6I72_RS12860 [I6I72_12860] or I6I72_RS13285 [I6I72_13285] or I6I72_RS13280 [I6I72_13280]. Rhea 29803, 29804; MetaNetX MNXR105187.
- H+ (h_p) + L-Valine (val__L_c) -> H+ (h_c) + L-Valine (val__L_p) in the default. L-valine transport out via proton antiport (periplasm), no gene assigned.
- ATP + H2O + L-Valine -> ADP + H+ + Phosphate + L-Valine in the default. L-valine transport via ABC system (periplasm), encoded by I6I72_RS12860 [I6I72_12860] or gluA [I6I72_12500]. Rhea 29803, 29804; MetaNetX MNXR105187.
- H+ (h_e) + L-Valine (val__L_e) -> H+ (h_c) + L-Valine (val__L_c) in the default. L valine reversible transport via proton symport, encoded by I6I72_RS07355 [I6I72_07355] or I6I72_RS03565 [I6I72_03565] or brnQ [I6I72_10820] or (I6I72_RS07350 [I6I72_07350] and I6I72_RS07355 [I6I72_07355]). MetaNetX MNXR105188.
- H+ (h_e) + Xanthosine (xtsn_e) -> H+ (h_c) + Xanthosine (xtsn_c) in the default. Xanthosine transport in via proton symport, no gene assigned. Rhea 28939, 28940; MetaNetX MNXR105246.
- ATP + H2O + D-Xylose -> ADP + H+ + Phosphate + D-Xylose in the default. D-xylose transport via ABC system, encoded by I6I72_RS10005 [I6I72_10005] and ettA [I6I72_10220]. Rhea 29899, 29900; MetaNetX MNXR105268.
- D-Xylose (xyl__D_e) <-> D-Xylose (xyl__D_c) in the default. D xylose reversible transport, no gene assigned. MetaNetX MNXR105270.
- ATP + H2O + Zinc -> ADP + H+ + Phosphate + Zinc in the default. Zinc transport via ABC system (EC 3.6.3.5), encoded by I6I72_RS08255 [I6I72_08255] or I6I72_RS01020 [I6I72_01020] or I6I72_RS05150 [I6I72_05150]. Rhea 29795, 29796; MetaNetX MNXR105281.
- L-Aspartate (asp__L_e) + Sodium (na1_e) -> L-Aspartate (asp__L_c) + Sodium (na1_c) in the default. Major Facilitator(MFS) TCDB:2.A.18.6.3, encoded by I6I72_RS03235 [I6I72_03235]. MetaNetX MNXR96086.
- Zinc (zn2_e) -> Zinc (zn2_c) in the default. Cation Diffusion Facilitator (Cdf) Tcdb:2.A.4.2.3, encoded by zupT [I6I72_01945].
- ATP + H2O -> ADP + H+ + Phosphate in the default. ATP maintenance requirement (EC 3.6.1.15, 3.6.1.3, 3.6.1.5), no gene assigned.
- 1,2-Diacyl-sn-glycerol (dihexadec-9-enoyl, n-C16:1) (12dgr161_p) -> 1,2-Diacyl-sn-glycerol (dihexadec-9-enoyl, n-C16:1) (12dgr161_c) in the default. 1,2 diacylglycerol transport via flipping (periplasm to cytoplasm, n-C16:1), no gene assigned. MetaNetX MNXR94679.
- 1,2-Diacyl-sn-glycerol (dihexadec-9-enoyl, n-C16:1) + ATP -> ADP + 1,2-dihexadec-9-enoyl-sn-glycerol 3-phosphate in the default. Diacylglycerol kinase (n-C16:1), no gene assigned. MetaNetX MNXR97097.
- CTP + 1,2-dihexadec-9-enoyl-sn-glycerol 3-phosphate -> CDP-1,2-dihexadec-9-enoylglycerol + Diphosphate in the default. CDP-diacylglycerol synthetase (n-C16:1) (EC 2.7.7.41), encoded by I6I72_RS12330 [I6I72_12330]. MetaNetX MNXR97159.
- CDP-1,2-dihexadec-9-enoylglycerol + H2O -> CMP + H+ + 1,2-dihexadec-9-enoyl-sn-glycerol 3-phosphate in the default. CDP-Diacylglycerol pyrophostatase (n-C16:1) (EC 3.6.1.26), no gene assigned. MetaNetX MNXR96505.
- ATP + H2O + 1,2-dihexadec-9-enoyl-sn-glycerol 3-phosphate -> ADP + H+ + 1,2-dihexadec-9-enoyl-sn-glycerol 3-phosphate + Phosphate in the default. Phosphatidate transport via ABC system (n-C16:1, periplasm), encoded by I6I72_RS08725 [I6I72_08725] or I6I72_RS10830 [I6I72_10830]. MetaNetX MNXR102308.
- H2O + 1,2-dihexadec-9-enoyl-sn-glycerol 3-phosphate -> 1,2-Diacyl-sn-glycerol (dihexadec-9-enoyl, n-C16:1) + Phosphate + H+ in the default. Phosphatidate phosphatase (periplasmic, n-C16:1), no gene assigned. MetaNetX MNXR102353.
- 3 hydroxydecanoic acid + ATP + CoA -> (R)-Hydroxydecanoyl-CoA + AMP + Diphosphate in the default. R 3 Hydroxyacid Acyl CoA Synthetase  C100, no gene assigned.
- (R)-Hydroxydecanoyl-CoA + H2O -> 3 hydroxydecanoic acid + CoA + H+ in the default. R hydroxy acyl CoA thioesterase  C100, encoded by I6I72_RS13045 [I6I72_13045].
- 3 Hydroxydodecanoic acid + ATP + CoA -> (R)-3-Hydroxydodecanoyl-CoA + AMP + Diphosphate in the default. R 3 Hydroxyacid Acyl CoA Synthetase  C120, no gene assigned.
- (R)-3-Hydroxydodecanoyl-CoA + H2O -> 3 Hydroxydodecanoic acid + CoA + H+ in the default. R hydroxy acyl CoA thioesterase  C120, encoded by I6I72_RS13045 [I6I72_13045].
- 3 Hydroxytetradecanoic acid + ATP + CoA -> (R)-3-hydroxytetradecanoyl-coa + AMP + Diphosphate in the default. R 3 Hydroxyacid Acyl CoA Synthetase  C140, no gene assigned.
- (R)-3-hydroxytetradecanoyl-coa + H2O -> 3 Hydroxytetradecanoic acid + CoA + H+ in the default. R hydroxy acyl CoA thioesterase  C140, encoded by I6I72_RS13045 [I6I72_13045].
- 3 Hydroxyhexadecanoic acid + ATP + CoA -> 3 Hydroxyhexadecanoyl CoA + AMP + Diphosphate in the default. R 3 Hydroxyacid Acyl CoA Synthetase  C160, no gene assigned.
- 3 Hydroxyhexadecanoyl CoA + H2O -> 3 Hydroxyhexadecanoic acid + CoA + H+ in the default. R hydroxy acyl CoA thioesterase  C160, encoded by I6I72_RS13045 [I6I72_13045].
- 3 Hydroxypentanoic acid + ATP + CoA -> 3 Hydroxpypentoyl CoA + AMP + Diphosphate in the default. R 3 Hydroxyacid Acyl CoA Synthetase  C50, no gene assigned.
- 3 Hydroxpypentoyl CoA + H2O -> 3 Hydroxypentanoic acid + CoA + H+ in the default. R hydroxy acyl CoA thioesterase  C50, encoded by I6I72_RS13045 [I6I72_13045].
- 3 hydroxyhexanoic acid + ATP + CoA -> (R)-Hydroxyhexanoyl-CoA + AMP + Diphosphate in the default. R 3 Hydroxyacid Acyl CoA Synthetase  C60, no gene assigned.
- (R)-Hydroxyhexanoyl-CoA + H2O -> 3 hydroxyhexanoic acid + CoA + H+ in the default. R hydroxy acyl CoA thioesterase  C60, encoded by I6I72_RS13045 [I6I72_13045].
- 3 hydroxyheptanoic acid + ATP + CoA -> 3 Hydroxyheptanoyl CoA + AMP + Diphosphate in the default. R 3 Hydroxyacid Acyl CoA Synthetase  C70, no gene assigned.
- 3 Hydroxyheptanoyl CoA <-> H2O + Hep 2 enoyl CoA in the default. 3 hydroxyacyl Coa dehydratase   3R  3 hydroxyheptanoyl CoA, no gene assigned.
- H2O + Hep 2 enoyl CoA <-> 3 Hydroxyheptanoyl CoA in the default. 3 hydroxyacyl CoA dehydratase  3 hydroxyheptanoyl CoA, encoded by I6I72_RS02450 [I6I72_02450].
- 3 Hydroxyheptanoyl CoA + NAD+ -> 3 oxoheptanoyl CoA + H+ + NADH in the default. 3 hydroxyacyl CoA dehydrogenase   3 oxoheptaryl CoA, encoded by I6I72_RS02425 [I6I72_02425].
- 3 oxoheptanoyl CoA + H+ + NADPH <-> 3 Hydroxyheptanoyl CoA + NADP+ in the default. 3R  3 Hydroxyacyl CoANADP oxidoreductase, no gene assigned.
- 3 Hydroxyheptanoyl CoA + H2O -> 3 hydroxyheptanoic acid + CoA + H+ in the default. R hydroxy acyl CoA thioesterase  C70, encoded by I6I72_RS13045 [I6I72_13045].
- 3 hydroxyoctanoic acid + ATP + CoA -> (R)-Hydroxyoctanoyl-CoA + AMP + Diphosphate in the default. R 3 Hydroxyacid Acyl CoA Synthetase  C80, no gene assigned.
- (R)-Hydroxyoctanoyl-CoA + H2O -> 3 hydroxyoctanoic acid + CoA + H+ in the default. R hydroxy acyl CoA thioesterase  C80, encoded by I6I72_RS13045 [I6I72_13045].
- 3 hydroxynonanoic acid + ATP + CoA -> 3 Hydroxynonanoyl CoA + AMP + Diphosphate in the default. R 3 Hydroxyacid Acyl CoA Synthetase  C90, no gene assigned.
- 3 Hydroxynonanoyl CoA <-> H2O + Nona 2 enoyl CoA in the default. 3 hydroxyacyl Coa dehydratase   3R  3 hydroxynonanoyl CoA, no gene assigned.
- H2O + Nona 2 enoyl CoA <-> 3 Hydroxynonanoyl CoA in the default. 3 hydroxyacyl CoA dehydratase  3 hydroxynonanoyl CoA, encoded by I6I72_RS02450 [I6I72_02450].
- 3 Hydroxynonanoyl CoA + NAD+ -> 3 Oxononanoyl CoA + H+ + NADH in the default. 3 hydroxyacyl CoA dehydrogenase  3 oxononaryl CoA, encoded by I6I72_RS02425 [I6I72_02425].
- 3 Oxononanoyl CoA + H+ + NADPH <-> 3 Hydroxynonanoyl CoA + NADP+ in the default. 3R  3 Hydroxyacyl CoANADP oxidoreductase, no gene assigned.
- 3 Hydroxynonanoyl CoA + H2O -> 3 hydroxynonanoic acid + CoA + H+ in the default. R hydroxy acyl CoA thioesterase  C90, encoded by I6I72_RS13045 [I6I72_13045].
- 3 Hydroxy 10 phenyldecanoic acid + ATP + CoA -> 3 Hydroxyphenyldecanoyl CoA + AMP + Diphosphate in the default. R 3 Hydroxyacid Acyl CoA Synthetase  Phenyl C100, no gene assigned.
- 3 Hydroxyphenyldecanoyl CoA <-> H2O + Phenyl deca 2 enoyl CoA in the default. 3 hydroxyacyl Coa dehydratase   3R  3 hydroxyphenyldecanoyl CoA, no gene assigned.
- H2O + Phenyl deca 2 enoyl CoA <-> 3 Hydroxyphenyldecanoyl CoA in the default. 3 hydroxyacyl CoA dehydratase  3 hydroxyphenyldecanoyl CoA, encoded by I6I72_RS02450 [I6I72_02450].
- 3 Hydroxyphenyldecanoyl CoA + NAD+ -> 3 Oxophenyldecanoyl CoA + H+ + NADH in the default. 3 hydroxyacyl CoA dehydrogenase  3 oxophenydecanoyl CoA, no gene assigned.
- 3 Oxophenyldecanoyl CoA + H+ + NADPH <-> 3 Hydroxyphenyldecanoyl CoA + NADP+ in the default. R  Hydroxyacyl CoANADP oxidoreductase, no gene assigned.
- 3 Hydroxyphenyldecanoyl CoA + H2O -> 3 Hydroxy 10 phenyldecanoic acid + CoA + H+ in the default. R hydroxy phenyl acyl CoA thioesterase  Phenyl C100, encoded by I6I72_RS13045 [I6I72_13045].
- 3 Hydroxyphenylbutanoic acid + ATP + CoA -> 3 Hydroxyphenylbutanoyl CoA + AMP + Diphosphate in the default. R 3 Hydroxyacid Acyl CoA Synthetase  Phenyl C40, no gene assigned.
- 3 Hydroxyphenylbutanoyl CoA <-> H2O + 4 Phenyl but 2 enoyl CoA in the default. 3 hydroxyacyl Coa dehydratase   3R  3 hydroxyphenylbutanoyl CoA, no gene assigned.
- H2O + 4 Phenyl but 2 enoyl CoA <-> 3 Hydroxyphenylbutanoyl CoA in the default. 3 hydroxyacyl CoA dehydratase  3 hydroxyphenylbutyryl CoA, encoded by I6I72_RS02450 [I6I72_02450].
- 3 Hydroxyphenylbutanoyl CoA + NAD+ -> 3 Oxophenylbutanoyl CoA + H+ + NADH in the default. 3 hydroxyacyl CoA dehydrogenase  3 oxophenybutyryl CoA, no gene assigned.
- 3 Oxophenylbutanoyl CoA + H+ + NADPH <-> 3 Hydroxyphenylbutanoyl CoA + NADP+ in the default. R  Hydroxyacyl CoANADP oxidoreductase, no gene assigned.
- 3 Hydroxyphenylbutanoyl CoA + H2O -> 3 Hydroxyphenylbutanoic acid + CoA + H+ in the default. R hydroxy phenyl acyl CoA thioesterase  Phenyl C40, encoded by I6I72_RS13045 [I6I72_13045].
- 3 Hydroxy 5 phenylpentanoic acic + ATP + CoA -> 3 Hydroxyphenylpentanoyl CoA + AMP + Diphosphate in the default. R 3 Hydroxyacid Acyl CoA Synthetase  Phenyl C50, no gene assigned.
- 3 Hydroxyphenylpentanoyl CoA <-> H2O + Phenyl pent 2 enoyl CoA in the default. 3 hydroxyacyl Coa dehydratase   3R  3 hydroxyphenylpentanoyl CoA, no gene assigned.
- H2O + Phenyl pent 2 enoyl CoA <-> 3 Hydroxyphenylpentanoyl CoA in the default. 3 hydroxyacyl CoA dehydratase  3 hydroxyphenylpentanoyl CoA, encoded by I6I72_RS02450 [I6I72_02450].
- 3 Hydroxyphenylpentanoyl CoA + NAD+ -> 3 Oxophenylpentanoyl CoA + H+ + NADH in the default. 3 hydroxyacyl CoA dehydrogenase  3 oxophenypentanoyl CoA, no gene assigned.
- 3 Oxophenylpentanoyl CoA + H+ + NADPH <-> 3 Hydroxyphenylpentanoyl CoA + NADP+ in the default. R  Hydroxyacyl CoANADP oxidoreductase, no gene assigned.
- 3 Hydroxyphenylpentanoyl CoA + H2O -> 3 Hydroxy 5 phenylpentanoic acic + CoA + H+ in the default. R hydroxy phenyl acyl CoA thioesterase  Phenyl C50, encoded by I6I72_RS13045 [I6I72_13045].
- 3 Hydroxy 6 phenylhexanoic acid + ATP + CoA -> 3 Hydroxyphenylhexanoyl CoA + AMP + Diphosphate in the default. R 3 Hydroxyacid Acyl CoA Synthetase  Phenyl C60, no gene assigned.
- 3 Hydroxyphenylhexanoyl CoA <-> H2O + Phenyl hexa 2 enoyl CoA in the default. 3 hydroxyacyl Coa dehydratase   3R  3 hydroxyphenylhexanoyl CoA, no gene assigned.
- H2O + Phenyl hexa 2 enoyl CoA <-> 3 Hydroxyphenylhexanoyl CoA in the default. 3 hydroxyacyl CoA dehydratase  3 hydroxyphenylhexanoyl CoA, encoded by I6I72_RS02450 [I6I72_02450].
- 3 Hydroxyphenylhexanoyl CoA + NAD+ -> 3 Oxophenylhexanoyl CoA + H+ + NADH in the default. 3 hydroxyacyl CoA dehydrogenase  3 oxophenyhexanoyl CoA, no gene assigned.
- 3 Oxophenylhexanoyl CoA + H+ + NADPH <-> 3 Hydroxyphenylhexanoyl CoA + NADP+ in the default. R  Hydroxyacyl CoANADP oxidoreductase, no gene assigned.
- 3 Hydroxyphenylhexanoyl CoA + H2O -> 3 Hydroxy 6 phenylhexanoic acid + CoA + H+ in the default. R hydroxy phenyl acyl CoA thioesterase  Phenyl C60, encoded by I6I72_RS13045 [I6I72_13045].
- 3 Hydroxy 7 phenylheptanoic acid + ATP + CoA -> 3 Hydroxyphenylheptanoyl CoA + AMP + Diphosphate in the default. R 3 Hydroxyacid Acyl CoA Synthetase  Phenyl C70, no gene assigned.
- 3 Hydroxyphenylheptanoyl CoA <-> H2O + Phenyl hepta 2 enoyl CoA in the default. 3 hydroxyacyl Coa dehydratase   3R  3 hydroxyphenylheptanoyl CoA, no gene assigned.
- H2O + Phenyl hepta 2 enoyl CoA <-> 3 Hydroxyphenylheptanoyl CoA in the default. 3 hydroxyacyl CoA dehydratase  3 hydroxyphenylheptanoyl CoA, encoded by I6I72_RS02450 [I6I72_02450].
- 3 Hydroxyphenylheptanoyl CoA + NAD+ -> 3 Oxophenylheptanoyl CoA + H+ + NADH in the default. 3 hydroxyacyl CoA dehydrogenase  3 oxophenyheptanoyl CoA, no gene assigned.
- 3 Oxophenylheptanoyl CoA + H+ + NADPH <-> 3 Hydroxyphenylheptanoyl CoA + NADP+ in the default. R  Hydroxyacyl CoANADP oxidoreductase, no gene assigned.
- 3 Hydroxyphenylheptanoyl CoA + H2O -> 3 Hydroxy 7 phenylheptanoic acid + CoA + H+ in the default. R hydroxy phenyl acyl CoA thioesterase  Phenyl C70, encoded by I6I72_RS13045 [I6I72_13045].
- 3 Hydroxy 8 phenyloctanoic acid + ATP + CoA -> 3 Hydroxyphenyloctanoyl CoA + AMP + Diphosphate in the default. R 3 Hydroxyacid Acyl CoA Synthetase  Phenyl C80, no gene assigned.
- 3 Hydroxyphenyloctanoyl CoA <-> H2O + Phenyl octa 2 enoyl CoA in the default. 3 hydroxyacyl Coa dehydratase   3R  3 hydroxyphenyloctanoyl CoA, no gene assigned.
- H2O + Phenyl octa 2 enoyl CoA <-> 3 Hydroxyphenyloctanoyl CoA in the default. 3 hydroxyacyl CoA dehydratase  3 hydroxyphenyloctanoyl CoA, encoded by I6I72_RS02450 [I6I72_02450].
- 3 Hydroxyphenyloctanoyl CoA + NAD+ -> 3 Oxophenyloctanoyl CoA + H+ + NADH in the default. 3 hydroxyacyl CoA dehydrogenase  3 oxophenyoctanoyl CoA, no gene assigned.
- 3 Oxophenyloctanoyl CoA + H+ + NADPH <-> 3 Hydroxyphenyloctanoyl CoA + NADP+ in the default. R  Hydroxyacyl CoANADP oxidoreductase, no gene assigned.
- 3 Hydroxyphenyloctanoyl CoA + H2O -> 3 Hydroxy 8 phenyloctanoic acid + CoA + H+ in the default. R hydroxy phenyl acyl CoA thioesterase  Phenyl C80, encoded by I6I72_RS13045 [I6I72_13045].
- 3 Hydroxy 9 phenylnonanoic acid + ATP + CoA -> 3 Hydroxyphenylnonanoyl CoA + AMP + Diphosphate in the default. R 3 Hydroxyacid Acyl CoA Synthetase  Phenyl C90, no gene assigned.
- 3 Hydroxyphenylnonanoyl CoA <-> H2O + Phenyl nona 2 enoyl CoA in the default. 3 hydroxyacyl Coa dehydratase   3R  3 hydroxyphenylnonanoyl CoA, no gene assigned.
- H2O + Phenyl nona 2 enoyl CoA <-> 3 Hydroxyphenylnonanoyl CoA in the default. 3 hydroxyacyl CoA dehydratase  3 hydroxyphenylnonanoyl CoA, encoded by I6I72_RS02450 [I6I72_02450].
- 3 Hydroxyphenylnonanoyl CoA + NAD+ -> 3 Oxophenylnonanoyl CoA + H+ + NADH in the default. 3 hydroxyacyl CoA dehydrogenase  3 oxophenynonanoyl CoA, no gene assigned.
- 3 Oxophenylnonanoyl CoA + H+ + NADPH <-> 3 Hydroxyphenylnonanoyl CoA + NADP+ in the default. R  Hydroxyacyl CoANADP oxidoreductase, no gene assigned.
- 3 Hydroxyphenylnonanoyl CoA + H2O -> 3 Hydroxy 9 phenylnonanoic acid + CoA + H+ in the default. R hydroxy phenyl acyl CoA thioesterase  Phenyl C90, encoded by I6I72_RS13045 [I6I72_13045].
- 3 Hydroxy 4 acetylthiobutanoic acid + ATP + CoA -> 3 Hydroxy 4 acetylthiobutanyl CoA + AMP + Diphosphate in the default. R 3 Hydroxyacid Acyl CoA Synthetase  Acetylthio C40, no gene assigned.
- 3 Hydroxy 4 acetylthiobutanyl CoA + H2O -> 3 Hydroxy 4 acetylthiobutanoic acid + CoA + H+ in the default. R hydroxy acetylthio acyl CoA thioesterase  Acetylthio C40, encoded by I6I72_RS13045 [I6I72_13045].
- 3 Hydroxy 6acetylthiohexanoic acid + ATP + CoA -> 3 Hydroxy 6 acetylthiohexanoyl CoA + AMP + Diphosphate in the default. R 3 Hydroxyacid Acyl CoA Synthetase  Acetylthio C60, no gene assigned.
- 3 Hydroxy 6 acetylthiohexanoyl CoA + H2O -> 3 Hydroxy 6acetylthiohexanoic acid + CoA + H+ in the default. R hydroxy acetylthio acyl CoA thioesterase  Acetylthio C60, encoded by I6I72_RS13045 [I6I72_13045].
- Arsenate (aso4_p) + H+ (h_p) -> Arsenate (aso4_c) + H+ (h_c) in the default. Arsenate reversible transport via symport (periplasm), no gene assigned. MetaNetX MNXR96074.
- Arsenate (aso4_c) + Sodium (na1_p) -> Arsenate (aso4_p) + Sodium (na1_c) in the default. Arsenate transporter via sodium antiport (periplasm), encoded by arsB [I6I72_10585]. MetaNetX MNXR96075.
- CDP-1,2-ditetradecanoylglycerol + H2O -> CMP + 2 H+ + 1,2-ditetradecanoyl-sn-glycerol 3-phosphate in the default. CDP-Diacylglycerol pyrophostatase (n-C14:0) (EC 3.6.1.26), no gene assigned. MetaNetX MNXR96501.
- CTP + H+ + 1,2-ditetradecanoyl-sn-glycerol 3-phosphate -> CDP-1,2-ditetradecanoylglycerol + Diphosphate in the default. CDP-diacylglycerol synthetase (n-C14:0) (EC 2.7.7.41), encoded by I6I72_RS12330 [I6I72_12330]. MetaNetX MNXR97155.
- CDP-1,2-dihexadecanoylglycerol + H2O -> CMP + 2 H+ + 1,2-dihexadecanoyl-sn-glycerol 3-phosphate in the default. CDP-Diacylglycerol pyrophostatase (n-C16:0) (EC 3.6.1.26), no gene assigned. MetaNetX MNXR96503.
- CTP + H+ + 1,2-dihexadecanoyl-sn-glycerol 3-phosphate -> CDP-1,2-dihexadecanoylglycerol + Diphosphate in the default. CDP-diacylglycerol synthetase (n-C16:0) (EC 2.7.7.41), encoded by I6I72_RS12205 [I6I72_12205] or I6I72_RS12330 [I6I72_12330]. MetaNetX MNXR97157.
- Cdp diacylglycerol (C16:0, C19:0) + H2O -> CMP + H+ + 1,2-sn-glycerol 3-phosphate in the default. CDP-Diacylglycerol pyrophostatase (C16:0, C19:0), no gene assigned. MetaNetX MNXR96504.
- CTP + 1,2-sn-glycerol 3-phosphate -> Cdp diacylglycerol (C16:0, C19:0) + Diphosphate in the default. CDP-diacylglycerol synthetase (C16:0, C19:0), encoded by I6I72_RS12205 [I6I72_12205]. MetaNetX MNXR97158.
- CDP-1,2-dioctadecanoylglycerol + H2O -> CMP + 2 H+ + 1,2-dioctadecanoyl-sn-glycerol 3-phosphate in the default. CDP-Diacylglycerol pyrophostatase (n-C18:0) (EC 3.6.1.26), no gene assigned. MetaNetX MNXR96506.
- CTP + H+ + 1,2-dioctadecanoyl-sn-glycerol 3-phosphate -> CDP-1,2-dioctadecanoylglycerol + Diphosphate in the default. CDP-diacylglycerol synthetase (n-C18:0) (EC 2.7.7.41), encoded by I6I72_RS12330 [I6I72_12330]. MetaNetX MNXR97160.
- CDP-1,2-dioctadec-11-enoylglycerol + H2O -> CMP + H+ + 1,2-dioctadec-11-enoyl-sn-glycerol 3-phosphate in the default. CDP-Diacylglycerol pyrophostatase (n-C18:1) (EC 3.6.1.26), no gene assigned. MetaNetX MNXR96507.
- CTP + 1,2-dioctadec-11-enoyl-sn-glycerol 3-phosphate -> CDP-1,2-dioctadec-11-enoylglycerol + Diphosphate in the default. CDP-diacylglycerol synthetase (n-C18:1) (EC 2.7.7.41), encoded by I6I72_RS12330 [I6I72_12330]. MetaNetX MNXR97161.
- Cdp diacylglycerol (C19:0, C19:0) + H2O -> CMP + 1,2-sn-glycerol 3-phosphate in the default. CDAPPA190, no gene assigned. MetaNetX MNXR96508.
- CTP + 1,2-sn-glycerol 3-phosphate -> Cdp diacylglycerol (C19:0, C19:0) + Diphosphate + H+ in the default. DASYN190190, encoded by I6I72_RS12205 [I6I72_12205]. MetaNetX MNXR97167.
- ATP + Choline + H2O -> ADP + Choline + H+ + Phosphate in the default. Choline transport via ABC system, encoded by I6I72_RS08950 [I6I72_08950] or I6I72_RS12860 [I6I72_12860] or (I6I72_RS08950 [I6I72_08950] and I6I72_RS08955 [I6I72_08955] and I6I72_RS08960 [I6I72_08960] and I6I72_RS08965 [I6I72_08965]). Rhea 38715, 38716; MetaNetX MNXR96691.
- ATP + Choline + H2O -> ADP + Choline + H+ + Phosphate in the default. T00114b, encoded by I6I72_RS08950 [I6I72_08950] and I6I72_RS08955 [I6I72_08955] and I6I72_RS08960 [I6I72_08960] and I6I72_RS08965 [I6I72_08965].
- Choline (chol_e) + H+ (h_e) -> Choline (chol_c) + H+ (h_c) in the default. Choline transport via proton symport, encoded by betT [I6I72_06640]. Rhea 28843, 28844; MetaNetX MNXR96692.
- Choline (chol_c) + H+ (h_p) -> Choline (chol_p) + H+ (h_c) in the default. Choline transport via proton antiport (periplasm), encoded by I6I72_RS05235 [I6I72_05235].
- ATP + Choline + H2O -> ADP + Choline + H+ + Phosphate in the default. Choline transport via ABC system (periplasm), encoded by I6I72_RS12860 [I6I72_12860]. Rhea 38715, 38716; MetaNetX MNXR96691.
- Choline (chol_p) + H+ (h_p) -> Choline (chol_c) + H+ (h_c) in the default. Choline transport via proton symport (periplasm), encoded by betT [I6I72_06640]. Rhea 28843, 28844; MetaNetX MNXR96692.
- ATP + Chromate + H2O -> ADP + Chromate + H+ + Phosphate in the default. Chromate transport via ABC system (periplasm), encoded by I6I72_RS08095 [I6I72_08095] or I6I72_RS05980 [I6I72_05980]. MetaNetX MNXR96912.
- Chromate (cro4_c) + H+ (h_p) -> Chromate (cro4_p) + H+ (h_c) in the default. Chromate transport out via proton antiport (cytoplasm to periplasm), encoded by chrA [I6I72_10235]. MetaNetX MNXR96913.
- D Arabinose (arab__D_p) + H+ (h_p) -> D Arabinose (arab__D_c) + H+ (h_c) in the default. D-arabinose transport via proton symport (periplasm), no gene assigned. MetaNetX MNXR97148.
- D Arabinose (arab__D_c) + H+ (h_p) -> D Arabinose (arab__D_p) + H+ (h_c) in the default. D-arabinose transport via proton antiport (periplasm), encoded by I6I72_RS04165 [I6I72_04165]. MetaNetX MNXR97149.
- 3-Oxooctadecanoyl-CoA + H+ + NADH <-> (S)-3-Hydroxyoctadecanoyl-CoA + NAD+ in the default. 3-hydroxyacyl-CoA dehydrogenase (3-oxooctadecanoyl-CoA), peroxisomal (EC 1.1.1.35), encoded by I6I72_RS07985 [I6I72_07985]. MetaNetX MNXR100549.
- (S)-3-Hydroxyoctadecanoyl-CoA + NAD+ -> 3-Oxooctadecanoyl-CoA + H+ + NADH in the default. 3-hydroxyacyl-CoA dehydrogenase (3-oxooctadecanoyl-CoA) (EC 1.1.1.35), encoded by I6I72_RS02450 [I6I72_02450]. MetaNetX MNXR100549.
- ATP + H2O + Mercury charged 2 -> ADP + H+ + Mercury charged 2 + Phosphate in the default. Mercury (Hg+2) ABC transporter (periplasm), encoded by I6I72_RS07520 [I6I72_07520]. MetaNetX MNXR100623.
- Mercury charged 2 (hg2_p) -> Mercury charged 2 (hg2_c) in the default. Mercury  Hg2  transport via diffusion  periplasm to cytoplasm, no gene assigned.
- H+ (h_p) + Mercury charged 2 (hg2_c) -> H+ (h_c) + Mercury charged 2 (hg2_p) in the default. Mercury (Hg+2) transport out via proton antiport (periplasm), encoded by I6I72_RS02060 [I6I72_02060]. MetaNetX MNXR100624.
- H+ (h_p) + L-Homoserine (hom__L_c) -> H+ (h_c) + L-Homoserine (hom__L_p) in the default. L-homoserineserine efflux via proton symport, encoded by I6I72_RS04475 [I6I72_04475]. Rhea 29003, 29004; MetaNetX MNXR100676.
- H+ (h_p) + L-Homoserine (hom__L_p) -> H+ (h_c) + L-Homoserine (hom__L_c) in the default. L homoserine via proton symport, no gene assigned.
- H+ (h_p) + Manganese (mn2_c) -> H+ (h_c) + Manganese (mn2_p) in the default. Manganese (Mn+2) transport out via proton antiport (periplasm), encoded by I6I72_RS02060 [I6I72_02060]. MetaNetX MNXR101669.
- ATP + H2O + Manganese -> ADP + H+ + Manganese + Phosphate in the default. Manganese Mn2 transport via ABC system periplasm (EC 3.6.3.35), encoded by I6I72_RS09420 [I6I72_09420] or I6I72_RS05150 [I6I72_05150] or (I6I72_RS01010 [I6I72_01010] and I6I72_RS01020 [I6I72_01020]) or (I6I72_RS01020 [I6I72_01020] and I6I72_RS01025 [I6I72_01025]) or (I6I72_RS05150 [I6I72_05150] and I6I72_RS05155 [I6I72_05155]). Rhea 17365, 17366; MetaNetX MNXR101680.
- ATP + H2O + Manganese -> ADP + H+ + Manganese + Phosphate in the default. T0034b (EC 3.6.3.35), encoded by I6I72_RS09415 [I6I72_09415] and I6I72_RS09425 [I6I72_09425].
- ATP + H2O + Manganese -> ADP + H+ + Manganese + Phosphate in the default. Manganese transport via ABC system (EC 3.6.3.35), encoded by uvrA [I6I72_13365] or I6I72_RS01020 [I6I72_01020] or (I6I72_RS01020 [I6I72_01020] and I6I72_RS05145 [I6I72_05145]) or (I6I72_RS01025 [I6I72_01025] and I6I72_RS05150 [I6I72_05150]). Rhea 17365, 17366; MetaNetX MNXR101680.
- 2 H+ (h_e) + Manganese (mn2_c) -> 2 H+ (h_c) + Manganese (mn2_e) in the default. Mn2t, encoded by I6I72_RS08790 [I6I72_08790].
- H+ (h_p) + Manganese (mn2_p) -> H+ (h_c) + Manganese (mn2_c) in the default. Manganese (Mn+2) transport in via proton symport (periplasm), encoded by I6I72_RS01020 [I6I72_01020] and I6I72_RS01025 [I6I72_01025]. Rhea 29007, 29008; MetaNetX MNXR101681.
- ATP + H2O + Molybdate -> ADP + H+ + Molybdate + Phosphate in the default. Molybdate transport via ABC system (EC 3.6.3.29), encoded by I6I72_RS05315 [I6I72_05315] or (modA [I6I72_01560] and I6I72_RS01565 [I6I72_01565] and I6I72_RS05365 [I6I72_05365]). Rhea 22020, 22021; MetaNetX MNXR101689.
- ATP + H2O + Molybdate -> ADP + H+ + Molybdate + Phosphate in the default. T06232b (EC 3.6.3.29), encoded by modA [I6I72_01560] and I6I72_RS01565 [I6I72_01565] and I6I72_RS05365 [I6I72_05365].
- Fe2+ + Staphyloferrin A <-> Iron bound extracellular staphyloferrin A + 2 H+ in the default. Staphyloferrin A Mediated Iron Acquisition, encoded by I6I72_RS06965 [I6I72_06965] and I6I72_RS04185 [I6I72_04185].
- ATP + H2O + Iron bound extracellular staphyloferrin A + H+ -> ADP + Fe2+ + Phosphate + Staphyloferrin A in the default. Siderophore Mediated Iron Acquisition: Staphyloferrin B transport via ABC, encoded by I6I72_RS04185 [I6I72_04185].
- ATP + H2O + Staphyloferrin A -> ADP + H+ + Phosphate + Staphyloferrin A in the default. Siderophore Mediated Iron Acquisition: Staphyloferrin A export, encoded by I6I72_RS06965 [I6I72_06965] and I6I72_RS04185 [I6I72_04185].
- H+ (h_p) + Toluene (tol_c) -> H+ (h_c) + Toluene (tol_e) in the default. Toluene  transport out via proton antiport  cytosolexternal, encoded by I6I72_RS12860 [I6I72_12860].
- Toluene (tol_e) <-> Toluene (tol_p) in the default. Toluene  outer membrane porin transport, no gene assigned. MetaNetX MNXR104917.
- H+ (h_p) + Toluene (tol_p) -> H+ (h_c) + Toluene (tol_e) in the default. Toluene transport out via proton antiport  periplasmexternal, encoded by I6I72_RS12860 [I6I72_12860].
- Toluene (tol_p) -> Toluene (tol_c) in the default. Toluene transport via diffusion, no gene assigned. MetaNetX MNXR104917.